Gfra4 (MGI:MGI:1341873)
Organism: Mus musculus
Type: Gene Ontology causal activity model

Annotated activities:
- Gfra4 has coreceptor activity [author statement supported by traceable reference: PMID 10331972]
- Gfra4 acts causally upstream of or within cell surface receptor protein tyrosine kinase signaling pathway [author statement supported by traceable reference: PMID 10331972]
- Gfra4 acts causally upstream of or within negative regulation of ossification [mutant phenotype: PMID 16497798]